Cadmium Chloride
Palaemon pugio, Comparative Toxicogenomics Database, MeSH D019256

Cadmium Chloride results in increased expression of protein:
- CRYAB, HSP70, MT1, MT2 (PMID 14961354)
